# C1x-C2b:*-*:C1x+C1z-C1b+C2c; C1y-C2b:C1z-*:C1b+C1z-C1b+C2c; C1y-C2b:C1z-*:C1x+C1z-C1b+C2c; C1y-C2b:C1z-*:C1x+C1z-C1b+C2c; C1y-C2b:C1z-*:C1x+C1z-C1b+C2c; C1z-C2c:C1y-*:C1a+C1a+C1x-C1a+C1a+C2b; C1z-C2c:C1y-*:C1a+C1x+C1y-C1a+C1b+C2b; C1z-C2c:C1y-*:C1a+C1x+C1y-C1a+C1b+C2b; C1z-C2c:C1y-*:C1a+C1x+C1y-C1a+C1b+C2b; C1z-C2c:O1a-*:C1a+C1x+C1y-C1a+C1b+C2b
KEGG reaction class RC03098 (atom-type changes at the reaction centre, the different atoms and the matched atoms)

Substrate-product pairs
* Tetraprenyl-beta-curcumene / Sporulenol

Reactions
* Sporulenol <=> Tetraprenyl-beta-curcumene + H2O (R10269)
